Organism: Homo sapiens

Subunits
Bloom syndrome protein (BLM, UniProt P54132), EC 3.6.4.12. Participates in DNA replication and repair. Exhibits a magnesium-dependent ATP-dependent DNA-helicase activity that unwinds single- and double-stranded DNA in a 3'-5' direction. Involved in 5'-end resection of DNA during double-strand break (DSB) repair: unwinds DNA and recruits DNA2 which mediates the cleavage of 5'-ssDNA.
Fanconi anemia group A protein (FANCA, UniProt O15360). DNA repair protein that may operate in a postreplication repair or a cell cycle checkpoint function. May be involved in interstrand DNA cross-link repair and in the maintenance of normal chromosome stability.
Fanconi anemia group C protein (FANCC, UniProt Q00597). DNA repair protein that may operate in a postreplication repair or a cell cycle checkpoint function. May be implicated in interstrand DNA cross-link repair and in the maintenance of normal chromosome stability. Upon IFNG induction, may facilitate STAT1 activation by recruiting STAT1 to IFNGR1.
Fanconi anemia group E protein (FANCE, UniProt Q9HB96). As part of the Fanconi anemia (FA) complex functions in DNA cross-links repair. Required for the nuclear accumulation of FANCC and provides a critical bridge between the FA complex and FANCD2.
Fanconi anemia group F protein (FANCF, UniProt Q9NPI8). DNA repair protein that may operate in a postreplication repair or a cell cycle checkpoint function. May be implicated in interstrand DNA cross-link repair and in the maintenance of normal chromosome stability (By similarity).
Fanconi anemia group G protein (FANCG, UniProt O15287). DNA repair protein that may operate in a postreplication repair or a cell cycle checkpoint function. May be implicated in interstrand DNA cross-link repair and in the maintenance of normal chromosome stability. Candidate tumor suppressor gene.
E3 ubiquitin-protein ligase FANCL (FANCL, UniProt Q9NW38), EC 6.3.2.-. Ubiquitin ligase protein that mediates ubiquitination of FANCD2, a key step in the DNA damage pathway. May be required for proper primordial germ cell proliferation in the embryonic stage, whereas it is probably not needed for spermatogonial proliferation after birth
DNA mismatch repair protein Mlh1 (MLH1, UniProt P40692). Heterodimerizes with PMS2 to form MutL alpha, a component of the post-replicative DNA mismatch repair system (MMR). DNA repair is initiated by MutS alpha (MSH2-MSH6) or MutS beta (MSH2-MSH6) binding to a dsDNA mismatch, then MutL alpha is recruited to the heteroduplex. Assembly of the MutL-MutS-heteroduplex ternary complex in presence of RFC and PCNA is sufficient to activate endonuclease activity of PMS2. It introduces single-strand breaks near the mismatch and thus generates new entry points for the exonuclease EXO1 to degrade the strand containing the mismatch. DNA methylation would prevent cleavage and therefore assure that only the newly mutated DNA strand is going to be corrected. MutL alpha (MLH1-PMS2) interacts physically with the clamp loader subunits of DNA polymerase III, suggesting that it may play a role to recruit the DNA polymerase III to the site of the MMR. Also implicated in DNA damage signaling, a process which induces cell cycle arrest and can lead to apoptosis in case of major DNA damages. Heterodimerizes with MLH3 to form MutL gamma which plays a role in meiosis.
RecQ-mediated genome instability protein 1 (RMI1, UniProt Q9H9A7). Essential component of the RMI complex, a complex that plays an important role in the processing of homologous recombination intermediates to limit DNA crossover formation in cells. Promotes TOP3A binding to double Holliday junctions (DHJ) and hence stimulates TOP3A-mediated dissolution. Required for BLM phosphorylation during mitosis. Within the BLM complex, required for BLM and TOP3A stability.
Replication protein A 70 kDa DNA-binding subunit (RPA1, UniProt P27694). As part of the heterotrimeric replication protein A complex (RPA/RP-A), binds and stabilizes single-stranded DNA intermediates, that form during DNA replication or upon DNA stress. It prevents their reannealing and in parallel, recruits and activates different proteins and complexes involved in DNA metabolism. Thereby, it plays an essential role both in DNA replication and the cellular response to DNA damage (PubMed:9430682). In the cellular response to DNA damage, the RPA complex controls DNA repair and DNA damage checkpoint activation. Through recruitment of ATRIP activates the ATR kinase a master regulator of the DNA damage response (PubMed:24332808). It is required for the recruitment of the DNA double-strand break repair factors RAD51 and RAD52 to chromatin in response to DNA damage (PubMed:17765923). Also recruits to sites of DNA damage proteins like XPA and XPG that are involved in nucleotide excision repair and is required for this mechanism of DNA repair (PubMed:7697716). Plays also a role in base excision repair (BER) probably through interaction with UNG (PubMed:9765279). Through RFWD3 may activate CHEK1 and play a role in replication checkpoint control. Also recruits SMARCAL1/HARP, which is involved in replication fork restart, to sites of DNA damage. May also play a role in telomere maintenance (PubMed:17959650). As part of the alternative replication protein A complex, aRPA, binds single-stranded DNA and probably plays a role in DNA repair. Compared to the RPA2-containing, canonical RPA complex, may not support chromosomal DNA replication and cell cycle progression through S-phase. The aRPA may not promote efficient priming by DNA polymerase alpha but could support DNA synthesis by polymerase delta in presence of PCNA and replication factor C (RFC), the dual incision/excision reaction of nucleotide excision repair and RAD51-dependent strand exchange (PubMed:19996105).
Replication protein A 32 kDa subunit (RPA2, UniProt P15927). As part of the heterotrimeric replication protein A complex (RPA/RP-A), binds and stabilizes single-stranded DNA intermediates, that form during DNA replication or upon DNA stress. It prevents their reannealing and in parallel, recruits and activates different proteins and complexes involved in DNA metabolism. Thereby, it plays an essential role both in DNA replication and the cellular response to DNA damage. In the cellular response to DNA damage, the RPA complex controls DNA repair and DNA damage checkpoint activation. Through recruitment of ATRIP activates the ATR kinase a master regulator of the DNA damage response. It is required for the recruitment of the DNA double-strand break repair factors RAD51 and RAD52 to chromatin in response to DNA damage. Also recruits to sites of DNA damage proteins like XPA and XPG that are involved in nucleotide excision repair and is required for this mechanism of DNA repair. Plays also a role in base excision repair (BER) probably through interaction with UNG. Through RFWD3 may activate CHEK1 and play a role in replication checkpoint control. Also recruits SMARCAL1/HARP, which is involved in replication fork restart, to sites of DNA damage. May also play a role in telomere maintenance.
Replication protein A 14 kDa subunit (RPA3, UniProt P35244). As part of the heterotrimeric replication protein A complex (RPA/RP-A), binds and stabilizes single-stranded DNA intermediates that form during DNA replication or upon DNA stress. It prevents their reannealing and in parallel, recruits and activates different proteins and complexes involved in DNA metabolism. Thereby, it plays an essential role both in DNA replication and the cellular response to DNA damage (PubMed:9430682). In the cellular response to DNA damage, the RPA complex controls DNA repair and DNA damage checkpoint activation. Through recruitment of ATRIP activates the ATR kinase a master regulator of the DNA damage response (PubMed:24332808). It is required for the recruitment of the DNA double-strand break repair factors RAD51 and RAD52 to chromatin, in response to DNA damage. Also recruits to sites of DNA damage proteins like XPA and XPG that are involved in nucleotide excision repair and is required for this mechanism of DNA repair (PubMed:7697716). Plays also a role in base excision repair (BER), probably through interaction with UNG (PubMed:9765279). Through RFWD3 may activate CHEK1 and play a role in replication checkpoint control. Also recruits SMARCAL1/HARP, which is involved in replication fork restart, to sites of DNA damage. May also play a role in telomere maintenance. RPA3 has its own single-stranded DNA-binding activity and may be responsible for polarity of the binding of the complex to DNA (PubMed:19010961). As part of the alternative replication protein A complex, aRPA, binds single-stranded DNA and probably plays a role in DNA repair. Compared to the RPA2-containing, canonical RPA complex, may not support chromosomal DNA replication and cell cycle progression through S-phase. The aRPA may not promote efficient priming by DNA polymerase alpha but could support DNA synthesis by polymerase delta in presence of PCNA and replication factor C (RFC), the dual incision/excision reaction of nucleotide excision repair and RAD51-dependent strand exchange (PubMed:19996105).
DNA topoisomerase 3-alpha (TOP3A, UniProt Q13472), EC 5.99.1.2. Releases the supercoiling and torsional tension of DNA introduced during the DNA replication and transcription by transiently cleaving and rejoining one strand of the DNA duplex. Introduces a single-strand break via transesterification at a target site in duplex DNA. The scissile phosphodiester is attacked by the catalytic tyrosine of the enzyme, resulting in the formation of a DNA-(5'-phosphotyrosyl)-enzyme intermediate and the expulsion of a 3'-OH DNA strand. The free DNA strand then undergoes passage around the unbroken strand thus removing DNA supercoils. Finally, in the religation step, the DNA 3'-OH attacks the covalent intermediate to expel the active-site tyrosine and restore the DNA phosphodiester backbone. Essential component of the RMI complex, a complex that plays an important role in the processing of homologous recombination intermediates to limit DNA crossover formation in cells. Has DNA decatenation activity.

Enzyme or complex: BRAFT complex 1